Caption: The figure displays the putative biosynthetic pathway of plumbagin. (SCOT = succinyl-CoA: 3-ketoacid CoA transferase; CYP = cytochromes, CO2 = carbon dioxide, CoA = coenzyme A). Pathway is not completely illustrated, and all the corresponding genes have not been revealed. While the aromatic amino acid tyrosine appears as the remote precursor for the biosynthesis of plumbagin, isoshinanoline is the immediate precursor. Dotted lines indicate that the exact steps and enzymes for the conversion of isoshinanolone to plumbagin are unclear. However, oxidation reaction occurs in the final step of the pathway. Alanine, another amino acid (not shown in the pathway), may also participate in some plants in which plumbagin biosynthesis occurs
Paper: The Occurrence, Uses, Biosynthetic Pathway, and Biotechnological Production of Plumbagin, a Potent Antitumor Naphthoquinone. Polavarapu B. Kavi Kishor, et al. Molecules. 2025 Apr;30(7). PMC11990497, F1
Pathway figure: Figure displays the putative biosynthetic pathway of plumbagin
